Automatic matches of the figure's words to Mus musculus gene names (unchecked): ras, Braf, Br, Nras

Caption: Synthetic representation of the main mechanisms leading to BRAF and MEK inhibitors acquired resistance frequently present in melanoma and colorectal cancer in vivo and in vitro. (1) MEK1 mutation which attenuated the ability of MEK inhibitor to prevent extracellular regulated kinases (ERK) activation; some mutation leads to cross resistance to BRAF inhibition; (2) amplification of BRAF leads to acquired resistance to MEK Inhibitor and to BRAF inhibitor depending on hyper-activation of MEK ; (3) NRAS mutant (Q61R) was identified in a progression phase, resistant cells in vitro maintained both phospho-active MEK and ERK despite the presence of BRAF inhibitor; (4) reduction of ERK-dependent negative feedback on the mitogen-activated protein kinases (MAPK) pathway.
Paper: Biological Rationale for Targeting MEK/ERK Pathways in Anti-Cancer Therapy and to Potentiate Tumour Responses to Radiation. Francesco Marampon, et al. Int J Mol Sci. 2019 May;20(10):2530. PMC6567863, F1
Pathway figure: Synthetic representation of the main mechanisms leading to BRAF and MEK inhibitors acquired resistance frequently present in melanoma and colorectal cancer in vivo and in vitro
